hanpo-GEM: Pentose and glucuronate interconversions
Organism: Ogataea polymorpha
14 reactions and 20 genes.

1. alcohol dehydrogenase (glycerol, NADP) (r_0164), EC 1.1.1.-, 1.1.1.21
   D-glyceraldehyde + H+ + NADPH => glycerol + NADP(+)  (cytoplasm)
   Genes: Hanpo2_15351 or Hanpo2_15489 or Hanpo2_15624 or Hanpo2_16387 or Hanpo2_17038 or Hanpo2_81143
   Evidence: PMID 12210903

2. aldehyde dehydrogenase (2-methylbutanol, NADP) (r_0168), EC 1.1.1.-, 1.1.1.2
   2-methylbutanal + H+ + NADPH => 2-methylbutanol + NADP(+)  (cytoplasm)
   Genes: Hanpo2_15351 or Hanpo2_15478 or Hanpo2_15480 or Hanpo2_15489 or Hanpo2_15624 or Hanpo2_16382 or Hanpo2_16387 or Hanpo2_16921 or Hanpo2_17038 or Hanpo2_81143 or Hanpo2_81378
   Evidence: PMID 12210903, 12423374

3. aldehyde dehydrogenase (2-phenylethanol, NADP) (r_0171), EC 1.1.1.2
   H+ + NADPH + phenylacetaldehyde => 2-phenylethanol + NADP(+)  (cytoplasm)
   Genes: Hanpo2_15478 or Hanpo2_15480 or Hanpo2_16382 or Hanpo2_16921 or Hanpo2_81378
   Evidence: PMID 11742541, 12423374

4. aldehyde dehydrogenase (isoamyl alcohol, NADP) (r_0181), EC 1.1.1.2
   3-methylbutanal + H+ + NADPH => isoamylol + NADP(+)  (cytoplasm)
   Genes: Hanpo2_15478 or Hanpo2_15480 or Hanpo2_16382 or Hanpo2_16921 or Hanpo2_81378
   Evidence: PMID 11742541, 12423374

5. aldehyde dehydrogenase (isobutyl alcohol, NADP) (r_0184), EC 1.1.1.2
   H+ + isobutyraldehyde + NADPH => isobutanol + NADP(+)  (cytoplasm)
   Genes: Hanpo2_15478 or Hanpo2_15480 or Hanpo2_16382 or Hanpo2_16921 or Hanpo2_81378
   Evidence: PMID 11742541, 12423374

6. arabinose reductase (r_0205), EC 1.1.1.-, 1.1.1.21
   H+ + L-arabinose + NADPH => L-arabinitol + NADP(+)  (cytoplasm)
   Genes: Hanpo2_15624 or Hanpo2_16387

7. D-sorbitol dehydrogenase (D-fructose producing) (r_0323), EC 1.1.1.14
   D-glucitol + NAD => D-fructose + H+ + NADH  (cytoplasm)
   Genes: Hanpo2_103565 or Hanpo2_23093

8. L-lactaldehyde:NADP+ 1-oxidoreductase (r_0688), EC 1.1.1.-, 1.1.1.21, 1.1.1.265, 1.1.1.283
   H+ + methylglyoxal + NADPH => (S)-lactaldehyde + NADP(+)  (cytoplasm)
   Genes: Hanpo2_15624 or Hanpo2_16387 or Hanpo2_17034 or Hanpo2_86569
   Evidence: PMID 12722185

9. L-sorbitol dehydrogenase (L-sorbose-producing) (r_0691), EC 1.1.1.14
   L-glucitol + NAD => H+ + L-sorbose + NADH  (cytoplasm)
   Genes: Hanpo2_103565 or Hanpo2_23093

10. ribulose 5-phosphate 3-epimerase (r_0984), EC 5.1.3.1
   D-ribulose 5-phosphate <=> D-xylulose 5-phosphate  (cytoplasm)
   Genes: Hanpo2_48948
   Evidence: PMID 9032985

11. UTP-glucose-1-phosphate uridylyltransferase (r_1084), EC 2.7.7.9
   D-glucose 1-phosphate + H+ + UTP <=> diphosphate + UDP-D-glucose  (cytoplasm)
   Genes: Hanpo2_17354
   Evidence: PMID 7588797

12. xylose reductase (r_1093), EC 1.1.1.-, 1.1.1.21
   D-xylose + H+ + NADPH => NADP(+) + xylitol  (cytoplasm)
   Genes: Hanpo2_15624 or Hanpo2_16387

13. xylitol dehydrogenase (D-xyulose-forming) (r_1092), EC 1.1.1.9
   NAD + xylitol => D-xylulose + H+ + NADH  (cytoplasm)
   Genes: Hanpo2_103565 or Hanpo2_23093 or Hanpo2_25373 or Hanpo2_83217

14. xylulokinase (r_1094), EC 2.7.1.17
   ATP + D-xylulose => ADP + D-xylulose 5-phosphate + H+  (cytoplasm)
   Genes: Hanpo2_15514